EC 5.6.2.2: DNA topoisomerase (ATP-hydrolysing) (BRENDA) (part 5 of 13)

Sakaguchi, A.; Kikuchi, A. Functional compatibility between isoform alpha and beta of type II DNA topoisomerase (2004), J. Cell Sci., 117, 1047-1054.
Organisms: Homo sapiens
Natural substrates and products: additional information; comment, then products: the enzyme is essential for controlling the conformation of both DNA and whole chromosomes, e.g. for shortening of the chromosome axes, isozyme IIbeta can partially substitute for isozyme IIalpha (not stated)
Substrates and products: the enzyme is essential for controlling the conformation of both DNA and whole chromosomes, e.g. for shortening of the chromosome axes, isozyme IIbeta can partially substitute for isozyme IIalpha; products: (not stated); activity is measured using the decatenation assay with kinetoplast DNA as a substrate; products: (not stated)
Localisation: nucleus
Source tissue: HeLa cell
Variants: isozyme IIalpha knockdown chromosomes are condensed and aligned at metaphase and are still segregated at anaphase, which is arrested if both isozymes are removed, overview
Cloning: silencing of the enzyme by transfection of HeLA cells with RNA duplexes of 21 nucleotides in length for each of the isozymes alpha and beta, i.e alpha siRNA-1, alpha siRNA-2, beta siRNA-1, and beta siRNA-2, transfection results in specific silencing of isozyme IIalpha, not of isozyme IIbeta
Names used: TOPOII; type II DNA topoisomerase
Organism: two isozymes IIalpha and IIbeta

Christmann-Franck, S.; Bertrand, H.O.; Goupil-Lamy, A.; der Garabedian, P.A.; Mauffret, O.; Hoffmann, R.; Fermandjian, S. Structure-based virtual screening: an application to human topoisomerase II alpha (2004), J. Med. Chem., 47, 6840-6853.
Organisms: Homo sapiens
Protein: TOP2A (P11388)
Reaction and mechanism: ATP-dependent breakage, passage and rejoining of double-stranded DNA (catalytic residue is Y815, active site structure includes residues Q789, D799, A801, S802, R804, and Y805)
Cofactors: ATP
Metals and ions: Mg2+
Inhibitors (-): A-132; Aclarubicin (i.e. NCI0654508); BBR-3438; chartreusin; chromomycin A3; detorubicin; distel (1+); elsamicin A; KW2170; marcellomycin; mithramycin; combination of molecular modeling and virtual screening for inhibitor identification, structural features for inhibitory effect on the enzyme, inhibitory mechanisms, overview; NC-182; NCI0007535; NCI0009223; NCI0107678; NCI0245021; NCI0402956; NCI0603831; NCI0694885; piroxantrone; teloxantrone; valrubicin; variamycin
Subunits: dimer
pH optimum: 8 (assay at, relaxation assay)
Temperature optimum: 37 °C (assay at, relaxation assay)
Cloning: enzyme DNA sequence analysis
Names used: topoisomerase II alpha

Walker, J.; Saravia, N.G. Inhibition of Leishmania donovani promastigote DNA topoisomerase I and human monocyte DNA topoisomerases I and II by antimonial drugs and classical antitopoisomerase agents (2004), J. Parasitol., 90, 1155-1162.
Organisms: Homo sapiens
Substrates and products: kinetoplast DNA + ATP + H2O -> ? (decatenation of kinetoplast DNA)
Cofactors: ATP (dependent on)
Metals and ions: Mg2+
Inhibitors (-): camptothecin (34% inhibition at 0.5 mM); Hoechst 33258 (bis-imidazole derivative); Hoechst 33342 (bis-imidazole derivative); meglumine antimoniate (14% inhibition at 0.0033 mM); monocyte cytotoxic effects of inhibitors; potassium antimonyl tartrate (10% inhibition at 0.0033 mM); sodium antimonyl(III) gluconate (IC50 is 0.0028 mM); sodium stibogluconate (IC50 is 0.0027 mM)
IC50: 0.0027 mM for sodium stibogluconate (IC50 is 0.0027 mM); 0.0028 mM for sodium antimonyl(III) gluconate (IC50 is 0.0028 mM)
Localisation: nucleus
Source tissue: monocyte
pH optimum: 8 (assay at)
Temperature optimum: 37 °C (assay at)
Names used: DNA topoisomerases II

Carpenter, A.J.; Porter, A.C. Construction, characterization, and complementation of a conditional-lethal DNA topoisomerase IIalpha mutant human cell line (2004), Mol. Biol. Cell, 15, 5700-5711.
Organisms: Homo sapiens
Reaction and mechanism: ATP-dependent breakage, passage and rejoining of double-stranded DNA (active site Y805)
Natural substrates and products: the enzyme is important in chromosome segregation
Substrates and products: DNA + ATP + H2O -> DNA + ADP + phosphate (decatenation of DNA)
Localisation: chromosome (enzyme is an abundant constituent of the mitotic chromosome); nucleus
Post-translational modification: phosphoprotein (phosphorylation at S1106, S1247, S1354, or S1393 is required for activity, but not essential)
Variants: construction, characterization, and complementation of a conditional-lethal DNA enzyme mutant cell line HTETOP, in which over 95% of the enzyme expression can be silenced by tetracycline, e.g. doxycycline, HTETOP cells enter mitosis and undergo chromosome condensation, but with delayed kinetics, anaphase and cytokinesis are completely eliminated leading to cell death, overview, cells can be rescued by recombinant expression of GFP-tagged enzyme; S1106A (site-directed mutagenesis, reduced activity compared to the wild-type enzyme, during recombinant expression in enzyme-depleted HTETOP cells); S1247A (site-directed mutagenesis, reduced activity compared to the wild-type enzyme, during recombinant expression in enzyme-depleted HTETOP cells); S1354A (site-directed mutagenesis, reduced activity compared to the wild-type enzyme, during recombinant expression in enzyme-depleted HTETOP cells); S1393A (site-directed mutagenesis, reduced activity compared to the wild-type enzyme, during recombinant expression in enzyme-depleted HTETOP cells); Y805F (site-directed mutagenesis, inactive mutant, no complementation of the enzyme-depleted HTETOP cells)
Cloning: expression of GFP-tagged enzyme in mutant enzyme-depleted HTETOP cells
Application: pharmacology (the enzyme is a target of numerous anti-tumor drugs)
Names used: topoIIalpha; topoisomerase IIalpha

Zhou, Z.; Guan, H.; Kleinerman, E.S. E1A specifically enhances sensitivity to topoisomerase IIa targeting anticancer drug by up-regulating the promoter activity (2005), Mol. Cancer Res., 3, 271-275.
Organisms: Homo sapiens
Activators (+): E1A (an adenovirus type 5-based vector that contains E1A, but lacks E1B and E3, specifically enhances the promoter activity by 3.5fold, which leads to increased enzyme expression, overview)
Inhibitors (-): adriamycin (enzyme targeting anticancer drug, inhibits in vitro and in vivo, inhibition is 8fold increased by cell transfection with the E1A vector); etoposide (i.e. VP-16, enzyme targeting anticancer drug, inhibits in vitro and in vivo, inhibition is 16fold increased by cell transfection with the E1A vector); E1A, an adenovirus type 5-based vector that contains E1A, but lacks E1B and E3, specifically enhances sensitivity to topoisomerase IIa targeting anticancer drugs etoposide and adriamycin, but not to amsacrine and camptothecin, by up-regulating the promoter activity by 3.5fold, which also leads to increased enzyme expression, overview
Source tissue: Ewing's sarcoma cell; TC-71 cell (Ewing's sarcoma cell line)
Variants: transfection of TC71 cells with E1A, an adenovirus type 5-based vector that contains E1A, but lacks E1B and E3, specifically enhances sensitivity of topoisomerase IIa for anticancer drugs by up-regulating the promoter activity by 3.5fold
Application: pharmacology (combining topoisomerase II targeting anticancer drug therapy with E1A vector gene therapy might increase the tumor cell sensitivity and thus the therapeutic benefit)
Names used: Topoisomerase II

Fellows, I.M.; Schwaebe, M.; Dexheimer, T.S.; Vankayalapati, H.; Gleason-Guzman, M.; Whitten, J.P.; Hurley, L.H. Determination of the importance of the stereochemistry of psorospermin in topoisomerase II-induced alkylation of DNA and in vitro and in vivo biological activity (2005), Mol. Cancer Ther., 4, 1729-1739.
Organisms: Homo sapiens, Mus musculus
Natural substrates and products: the enzyme induces the activity of psorospermin, O5-methyl-psorospermin, and gemcitabine alkylating DNA through an epoxide-mediated electrophilic attack, at some DNA sites leading to increased antitumor activity of the alkylating reagents [Mus musculus]
Substrates and products: the enzyme enhances the activity of psorospermin, O5-methyl-psorospermin, and gemcitabine, alkylating DNA through an epoxide-mediated electrophilic attack, at some DNA sites, overview [Homo sapiens]
Application: pharmacology (the enzyme induces antitumor activity of alkylating reagent psorospermin and analogues rendering them utilizable for cancer therapy) [Mus musculus, Homo sapiens]
Names used: Topoisomerase II [Mus musculus, Homo sapiens]

Jain, P.; Nagaraja, V. An atypical type II topoisomerase from Mycobacterium smegmatis with positive supercoiling activity (2005), Mol. Microbiol., 58, 1392-1405.
Organisms: Mycolicibacterium smegmatis
Protein: encoded by 2 orfs TopoM and TopoN
Substrates and products: dsDNA + ATP + H2O -> ? (breakage, passage, decatenation, and rejoining of dsDNA); the enzyme introduces positively supercoils in both relaxed and negatively supercoiled DNA in an ATP-dependent manner; negatively supercoiled DNA + ATP + H2O -> ? (ATP-dependent relaxation of negatively supercoiled DNA)
Cofactors: ATP
Inhibitors (-): Ciprofloxacin (weak inhibition of TopoNM with IC50 of 0.125 mg/ml); novobiocin (inhibition of TopoNM with IC50 of 0.075 mg/ml)
Subunits: domain organization
Cloning: enzyme is encoded by 2 orfs TopoM and TopoN, DNA sequence determination and analysis, phylogenetic analysis
Purification: by ion exchange chromatography
Names used: TopoNM; type II topoisomerase

Skladanowski, A.; Come, M.G.; Sabisz, M.; Escargueil, A.E.; Larsen, A.K. Down-regulation of DNA topoisomerase IIalpha leads to prolonged cell cycle transit in G2 and early M phases and increased survival to microtubule-interacting agents (2005), Mol. Pharmacol., 68, 625-634.
Organisms: Homo sapiens
Protein: isozymes IIalpha and IIbeta
Natural substrates and products: the amount of isozyme IIalpha in cells influences directly the cell cycle kinetics in G2 and early mitosis as well as the resistance to nocodazole
Substrates and products: dsDNA + ATP + H2O -> ? (decatenation of dsDNA); isozyme IIalpha interacts with the microtubule-directed agent nocodazole, overview
Cofactors: ATP (required for decatenation activity)
Metals and ions: KCl (required for decatenation activity); Mg2+ (required for decatenation activity)
Inhibitors (-): amsacrine (reduced inhibition of the enzyme in vincristine-resistant cells); ICRF-187 (reduced inhibition of the enzyme in vincristine-resistant cells); Mitoxantrone (reduced inhibition of the enzyme in vincristine-resistant cells); vincristine selection and resistance is accompanied by specific downregulation of isozyme IIalpha, but of isozyme IIbeta, leading to at least 7fold reduced chromosome-associated isozyme IIalpha; Symadex (i.e. C-1311, reduced inhibition of the enzyme in vincristine-resistant cells)
Localisation: nucleus
Source tissue: HL-60 cell (vincristine-resistant leukemia cell line); HL-60/Vinc cell (vincristine-selected multidrug-resistant HL-60 cells); isozyme IIalpha is important in cell cycle kinetics in G2 and early M phases
pH optimum: 7.5 (decatenation assay at)
Temperature optimum: 37 °C (decatenation assay at)
Cloning: expressed in DC-3F cells
Names used: DNA topoisomerase II

Potter, A.J.; Rabinovitch, P.S. The cell cycle phases of DNA damage and repair initiated by topoisomerase II-targeting chemotherapeutic drugs (2005), Mutat. Res., 572, 27-44.
Organisms: Homo sapiens
Inhibitors (-): dactinomycin (i.e. actinomycin D); daunomycin (i.e. daunorubicin); doxorubin (i.e. adriamycin); etoposide; mitoxanthrone; determination of enzyme inhibition in vitro and DNA damage and apoptosis rate in vivo in HeLa cells and A-549 cells by inhibitory drugs, overview
Source tissue: A-549 cell; HeLa cell
Application: medicine (the enzyme is a target for cancer chemotherapy)
Names used: TOPOII; Topoisomerase II

Suda, N.; Ito, Y.; Imai, T.; Kikumori, T.; Kikuchi, A.; Nishiyama, Y.; Yoshida, S.; Suzuki, M. The alpha4 residues of human DNA topoisomerase IIalpha function in enzymatic activity and anticancer drug sensitivity (2004), Nucleic Acids Res., 32, 1767-1773.
Organisms: Homo sapiens
Substrates and products: plasmid DNA pRYG + ATP + H2O cleavage of plasmid DNA pRYG; products: (not stated)
Cofactors: ATP
Metals and ions: Mg2+
Inhibitors (-): doxorubicin anti-cancer drug; etoposide anti-cancer drug
Variants: A772P site-directed mutagenesis, mutation of a residue of the alpha-helix region responsible for anti-cancer drug sensitivity, about 10% activity compared to the recombinant wild-type enzyme in strain JN394t2-4; F775P site-directed mutagenesis, mutation of a residue of the alpha-helix region responsible for anti-cancer drug sensitivity, inactive mutant; H759A site-directed mutagenesis, mutation of a residue of the alpha-helix region responsible for anti-cancer drug sensitivity, the mutant shows reduced decatenation activity and amounts of etoposide-induced cleavable complexes compared to the wild-type enzyme; H759P site-directed mutagenesis, mutation of a residue of the alpha-helix region responsible for anti-cancer drug sensitivity, the mutant shows about 50% reduced decatenation activity and amounts of etoposide-induced cleavable complexes compared to the wild-type enzyme; I769P site-directed mutagenesis, mutation of a residue of the alpha-helix region responsible for anti-cancer drug sensitivity, nearly inactive mutant; L771P site-directed mutagenesis, mutation of a residue of the alpha-helix region responsible for anti-cancer drug sensitivity, nearly inactive mutant; M762P site-directed mutagenesis, mutation of a residue of the alpha-helix region responsible for anti-cancer drug sensitivity, mutant activity is similar to the wild-type activity; M765P site-directed mutagenesis, mutation of a residue of the alpha-helix region responsible for anti-cancer drug sensitivity, nearly inactive mutant; M766P site-directed mutagenesis, mutation of a residue of the alpha-helix region responsible for anti-cancer drug sensitivity, inactive mutant; N770P site-directed mutagenesis, mutation of a residue of the alpha-helix region responsible for anti-cancer drug sensitivity, the mutant shows 30% reduced decatenation activity and amounts of etoposide-induced cleavable complexes compared to the wild-type enzyme; N774P site-directed mutagenesis, mutation of a residue of the alpha-helix region responsible for anti-cancer drug sensitivity, mutant activity is similar to the wild-type activity; Q773P site-directed mutagenesis, mutation of a residue of the alpha-helix region responsible for anti-cancer drug sensitivity, mutant activity is similar to the wild-type activity; T767P site-directed mutagenesis, mutation of a residue of the alpha-helix region responsible for anti-cancer drug sensitivity, mutant activity is similar to the wild-type activity
Temperature optimum: 37 assay at
Cloning: expression of wild-type and mutant enzymes in drug-permeable yeast strain JN394t2-4 and in the temperature-sensitive strain SD1-4
Names used: DNA topoisomerase IIalpha
pH Optimum: 8 assay at

Sengupta, T.; Mukherjee, M.; Das, R.; Das, A.; Majumder, H.K. Characterization of the DNA-binding domain and identification of the active site residue in the Gyr A' half of Leishmania donovani topoisomerase II (2005), Nucleic Acids Res., 33, 2364-2373.
Organisms: Leishmania donovani
Reaction and mechanism: ATP-dependent breakage, passage and rejoining of double-stranded DNA (active site mapping, catalytic residue Tyr775 in the gyrase half of the Leishmania enzyme is responsible for DNA binding, breakage, and rejoining)
Substrates and products: kinetoplast DNA + ATP + H2O -> ? (cleavage of kinetoplast DNA); ATPase activity is shown by the wild-type enzyme and the truncation mutant comprising residues 1-1058, the enzyme changes the DNA topology by coupling ATP hydrolysis to the transport of one DNA helix through a transient double-stranded break in another; supercoiled pRYG DNA + ATP + H2O -> ? (relaxation of supercoiled pRYG DNA)
Cofactors: ATP (ATP stimulates dsDNA passage of the wild-type and the 116 kDa mutant enzyme)
Metals and ions: Ca2+ (divalent cation is required for ATP hydrolysis activity, optimal at 4 mM); KCl (required for DNA cleavage, KCl is inhibitory above 400 mM); Mg2+ (divalent cation is required for ATP hydrolysis activity, optimal at 6 mM)
Inhibitors (-): KCl (required for DNA cleavage, KCl is inhibitory above 400 mM)
KM: 0.33 mM for ATP (recombinant 116 kDa mutant, ATP hydrolysis activity, in presence of DNA); 0.55 mM for ATP (recombinant 116 kDa mutant, ATP hydrolysis activity, in absence of DNA)
Variants: construction of 4 truncation enzyme mutants, i.e. mutants comprising residues 1-1058, residues 430-1058, residues 430-1236, or residues 430-785, deletion of 178 C-terminal residues remains without effect on the enzyme activity, while deletion of 451 and 429 residues from the C-terminus and the N-terminus, respectively, leads to complete loss of activity, the KCl requirement for mutant activity is altered, and the sensitivity to etoposide is eliminated, all mutants still bind to DNA, overview
Subunits: x * 116000, recombinant truncation mutant comprising residues 1-1058, SDS-PAGE, x * 70000, recombinant truncation mutant comprising residues 430-1058, SDS-PAGE, x * 89000, recombinant truncation mutant comprising residues 430-1236, SDS-PAGE, x * 40000, recombinant truncation mutant comprising residues 430-785, SDS-PAGE; dimer (multidomain homodimeric enzyme)
Molecular weight: 40000 Da (x * 116000, recombinant truncation mutant comprising residues 1-1058, SDS-PAGE, x * 70000, recombinant truncation mutant comprising residues 430-1058, SDS-PAGE, x * 89000, recombinant truncation mutant comprising residues 430-1236, SDS-PAGE, x * 40000, recombinant truncation mutant comprising residues 430-785, SDS-PAGE); 70000 Da (x * 116000, recombinant truncation mutant comprising residues 1-1058, SDS-PAGE, x * 70000, recombinant truncation mutant comprising residues 430-1058, SDS-PAGE, x * 89000, recombinant truncation mutant comprising residues 430-1236, SDS-PAGE, x * 40000, recombinant truncation mutant comprising residues 430-785, SDS-PAGE); 89000 Da (x * 116000, recombinant truncation mutant comprising residues 1-1058, SDS-PAGE, x * 70000, recombinant truncation mutant comprising residues 430-1058, SDS-PAGE, x * 89000, recombinant truncation mutant comprising residues 430-1236, SDS-PAGE, x * 40000, recombinant truncation mutant comprising residues 430-785, SDS-PAGE); 116000 Da (x * 116000, recombinant truncation mutant comprising residues 1-1058, SDS-PAGE, x * 70000, recombinant truncation mutant comprising residues 430-1058, SDS-PAGE, x * 89000, recombinant truncation mutant comprising residues 430-1236, SDS-PAGE, x * 40000, recombinant truncation mutant comprising residues 430-785, SDS-PAGE)
Cloning: expression of His-tagged wild-type and truncation mutant enzymes in Escherichia coli strain BL21(DE3)
Purification: recombinant His-tagged wild-type and truncation mutant enzymes from Escherichia coli strain BL21(DE3) by nickel affinity chromatography
Names used: Topoisomerase II

Iwabata, K.; Koshiyama, A.; Yamaguchi, T.; Sugawara, H.; Hamada, F.N.; Namekawa, S.H.; Ishii, S.; Ishizaki, T.; Chiku, H.; Nara, T.; Sakaguchi, K. DNA topoisomerase II interacts with Lim15/Dmc1 in meiosis (2005), Nucleic Acids Res., 33, 5809-5818.
Organisms: Coprinopsis cinerea
Protein: CoTopII (Q5KSK9)
Natural substrates and products: DNA topoisomerase II interacts with Lim15/Dmc1 in meiosis, the enzyme suppresses Lim15/Dmc1-dependent strand transfer activity and activates its DNA-dependent ATPase activity in vitro, overview, Lim15 inhibits the topoisomerase II activity in vivo
Substrates and products: double-stranded M13 DNA + ATP + H2O -> ? (breakage, passage, and rejoining of double-stranded M13 DNA, including ATPase activity)
Cofactors: ATP (dependent on)
Metals and ions: Ca2+ (required for ATPase activity); Mg2+
Activators (+): Lim15/Dmc1 (from Coprimus cinereus, a meiosis-specific RecA-like protein, activates the DNA relaxation and decatenation activity of topoisomerase II in vitro, the enzyme suppresses Lim15/Dmc1-dependent strand transfer activity and activates its DNA-dependent ATPase activity in vitro, overview)
Inhibitors (-): Lim15/Dmc1 (from Coprimus cinereus, a meiosis-specific RecA-like protein, Lim15 inhibits the topoisomerase II activity in vivo, but activates the DNA relaxation and decatenation activity of topoisomerase II in vitro)
Localisation: chromosome (co-localization with meiosis-specific RecA-like protein Lim15/Dmc1 from the leptotene to the zygotene stage)
Source tissue: expression analysis of enzyme and protein Lim15 in vivo during meiosis, overview
pH optimum: 8 (assay at)
Temperature optimum: 30 °C (assay at)
Cloning: expression analysis of enzyme and protein Lim15 in vivo during meiosis, expression of Lim15 and topoisomerase II in the yeast two-hybrid system using Saccharomyces cerevisiae strain AH109, expression of His-tagged enzyme comprising residues 1066-1569 in Escherichia coli
Purification: recombinant His-tagged enzyme comprising residues 1066-1569 from Escherichia coli by nickel affinity chromatography
Names used: DNA topoisomerase II; TopII

Makarevitch, I.; Somers, D.A. Purification and characterization of topoisomerase IIA from Arabidopsis thaliana (2005), Plant Sci., 168, 1023-1033.
Organisms: Arabidopsis thaliana
Protein: ecotype Columbia, nuclear encoded enzyme
Reaction and mechanism: ATP-dependent breakage, passage and rejoining of double-stranded DNA (relaxation mechanism)
Substrates and products: substrate specificity; supercoiled dsDNA -> ? (relaxation of supercoiled dsDNA, reaction mechanism)
Cofactors: ATP
Metals and ions: Co2+ (can substitute Mg2+ in a concentration range of 5-10 mM, less effective); Cu2+ (can substitute Mg2+ in a concentration range of 5-10 mM, less effective); KCl (required for DNA relaxation, optimal at 100-150 mM); Mg2+ (dependent on, preferred divalent cation, most active at 5.0-7.5 mM); Mn2+ (can substitute Mg2+ in a concentration range of 5-10 mM, less effective); no activity with Ca2+; NaCl (required for DNA relaxation, optimal at 100-150 mM)
Inhibitors (-): etoposide (inhibits the enzyme at the DNA relaxation step); m-AMSA (inhibits the enzyme at the DNA relaxation step)
KM: kinetics
Specific activity: relaxation activity of the purified Topo IIA
Localisation: nucleus
Source tissue: seed
pH optimum: 8 (assay at)
Temperature optimum: 25 °C (assay at)
pH stability: purified Topo IIA is pH-labile
Thermal stability: purified Topo IIA is temperature-labile
Purification: Topo IIA 1100fold from seeds in a 5-step process, to homogeneity
Names used: Topo IIA; topoisomerase IIA

Montaner, B.; Castillo-Avila, W.; Martinell, M.; Ollinger, R.; Aymami, J.; Giralt, E.; Perez-Tomas, R. DNA interaction and dual topoisomerase I and II inhibition properties of the anti-tumor drug prodigiosin (2005), Toxicol. Sci., 85, 870-879.
Organisms: Homo sapiens
Substrates and products: supercoiled pRYG DNA + ATP + H2O -> ? (cleavage of supercoiled pRYG DNA)
Cofactors: ATP
Metals and ions: KCl; Mg2+
Inhibitors (-): prodigiosin (red pigment of Serratia marcescens with apoptotic activity, anti-tumor drug, induces Cu2+-mediated pH-dependent DNA damage, inhibits the enzyme in vitro and in vivo by binding and intercalation with the DNA)
Source tissue: JURKAT cell; MCF-7 cell
pH optimum: 8 (assay at)
Temperature optimum: 37 °C (assay at)
Application: pharmacology (the enzyme is a therapeutic target for the anti-tumor drug prodigiosin)
Names used: toposiomerase II

Carr, S.B.; Makris, G.; Phillips, S.E.; Thomas, C.D. Crystallization and preliminary X-ray diffraction analysis of two N-terminal fragments of the DNA-cleavage domain of topoisomerase IV from Staphylococcus aureus (2006), Acta Crystallogr. Sect. F, 62, 1164-1167.
Organisms: Staphylococcus aureus
Protein: parC (Q6G9K4)
Subunits: heterotetramer (Two constructs of 56 and 59 kDa spanning the DNA-cleavage domain of the A subunit of topoisomerase IV from Staphylococcus aureus. All bacterial type IIA topoisomerases are A2B2 heterotetramers containing three discrete subunit interfaces which open and close sequentially in response to ATP binding and hydrolysis in order to effect DNA transport)
Molecular weight: 56000 Da (generated protein GrlA56); 59000 Da (generated protein GrlA59)
Crystal structure: first report of crystallization and preliminary X-ray analysis of the DNA-cleavage domain of a topoisomerase IV from a gram positive organism. Sparse-matrix screening used, Crystals of both protein fragments (GrlA56 and GrlA59) display a plate-like morphology and initially grow in tightly packed clusters. Crystallization and X-ray analysis of two different constructs of the A subunit of topoisomerase IV from Staphylococcus aureus (GrlA) are described. With a view to gaining further insight into the mode of inhibition of quinolone antibiotics against this enzyme
Cloning: Protein expression performed in Escherichia coli B834 DE3 (plysS)
Application: pharmacology (Topo II are attractive targets for design of antitumor agents)
Names used: DNA topoisomerase IV (type IIA DNA topoisomerase); topoIV

Mandraju, R.K.; Kannapiran, P.; Kondapi, A.K. Distinct roles of Topoisomerase II isoforms: DNA damage accelerating alpha, double strand break repair promoting beta (2008), Arch. Biochem. Biophys., 470, 27-34.
Organisms: Homo sapiens
Protein: isoforms TopoIIalpha and TopoIIbeta
Source tissue: astrocytoma cell (strong correlation of isoform TopoIIalpha level with the progression of DNA damage after peroxide-mediated DNA damage and double-strand breaks. Isoform TopoIIbeta expression is correlated with the DNA double strand breaks repair activity of cells in Ku70, Werners helicase and pol-beta dependent pathways); neuroblastoma cell
Variants: cells lacking isoform TopoIIalpha activity are resistant to peroxide-mediated DNA damage, while cells lacking isoform TopoIIbeta are 2fold more sensitive to peroxide and TopoIIbeta deficiency leads to cellular apoptosis

Vispe, S.; Vandenberghe, I.; Robin, M.; Annereau, J.P.; Creancier, L.; Pique, V.; Galy, J.P.; Kruczynski, A.; Barret, J.M.; Bailly, C. Novel tetra-acridine derivatives as dual inhibitors of topoisomerase II and the human proteasome (2007), Biochem. Pharmacol., 73, 1863-1872.
Organisms: Homo sapiens
Protein: recombinant enzyme
Inhibitors (-): aclacinomycin A; bis(acridin-4-ylmethyl)cyanamide (comparison with inhibition of calpain, chymotrypsin, cathepsin B, trypsin); Mitoxantrone; N,N,N',N'-tetrakis(acridin-4-ylmethyl)butane-1,4-diamine (compound shows in addition in vitro proteasome inhibition properties. Comparison with inhibition of calpain, chymotrypsin, cathepsin B, trypsin); N,N,N',N'-tetrakis(acridin-4-ylmethyl)ethane-1,2-diamine (comparison with inhibition of calpain, chymotrypsin, cathepsin B, trypsin); N,N,N',N'-tetrakis[(7-bromo-9-chloroacridin-4-yl)methyl]butane-1,4-diamine (comparison with inhibition of calpain, chymotrypsin, cathepsin B, trypsin); N,N,N',N'-tetrakis[(9-aminoacridin-4-yl)methyl]ethane-1,2-diamine (compound shows in addition in vitro proteasome inhibition properties. Comparison with inhibition of calpain, chymotrypsin, cathepsin B, trypsin); N-(acridin-1-ylmethyl)-N,N',N'-tris(acridin-2-ylmethyl)octane-1,8-diamine (comparison with inhibition of calpain, chymotrypsin, cathepsin B, trypsin)
IC50: 0.0002 mM for N,N,N',N'-tetrakis[(7-bromo-9-chloroacridin-4-yl)methyl]butane-1,4-diamine (pH 8.0); 0.0004 mM for N-(acridin-1-ylmethyl)-N,N',N'-tris(acridin-2-ylmethyl)octane-1,8-diamine (pH 8.0); 0.0009 mM for N,N,N',N'-tetrakis[(9-aminoacridin-4-yl)methyl]ethane-1,2-diamine (pH 8.0); 0.002 mM for Mitoxantrone; 0.002 mM for aclacinomycin A; 0.0043 mM for N,N,N',N'-tetrakis(acridin-4-ylmethyl)butane-1,4-diamine (pH 8.0); 0.0057 mM for N,N,N',N'-tetrakis(acridin-4-ylmethyl)ethane-1,2-diamine (pH 8.0); 0.0065 mM for bis(acridin-4-ylmethyl)cyanamide (pH 8.0)
Source tissue: HL-60 cell (sensitive to topoisomerase II inhibitors); HL60/MX2 cell (resitant to topoisomerase II inhibitors)

Bender, R.P.; Lehmler, H.J.; Robertson, L.W.; Ludewig, G.; Osheroff, N. Polychlorinated biphenyl quinone metabolites poison human topoisomerase IIalpha: altering enzyme function by blocking the N-terminal protein gate (2006), Biochemistry, 45, 10140-10152.
Organisms: Homo sapiens
Activators (+): 2-(2-chlorophenyl)benzo-1,4-quinone enhances DNA cleavage by isoform IIalpha; 2-(3,5-dichlorophenyl)benzo-1,4-quinone enhances DNA cleavage by isoform IIalpha; 2-(3-chlorophenyl)benzo-1,4-quinone enhances DNA cleavage by isoform IIalpha; 2-(4-chlorophenyl)benzo-1,4-quinone enhances DNA cleavage by isoform IIalpha up to 7fold; 3-(4-chlorophenyl)benzo-1,2-quinone enhances DNA cleavage by isoform IIalpha; 4'-chlorobiphenyl-2,5-diol enhances DNA cleavage by isoform IIalpha; 4-(4-chlorophenyl)benzo-1,2-quinone enhances DNA cleavage by isoform IIalpha
Inhibitors (-): 2-(2-chlorophenyl)benzo-1,4-quinone inhibits DNA religation by isoform IIalpha by blocking the N-terminal gate of the enzyme by cross-linking cross-linking its two protomer subunits; 2-(3,5-dichlorophenyl)benzo-1,4-quinone inhibits DNA religation by isoform IIalpha by blocking the N-terminal gate of the enzyme by cross-linking cross-linking its two protomer subunits; 2-(3-chlorophenyl)benzo-1,4-quinone inhibits DNA religation by isoform IIalpha by blocking the N-terminal gate of the enzyme by cross-linking cross-linking its two protomer subunits; 2-(4-chlorophenyl)benzo-1,4-quinone inhibits DNA religation by isoform IIalpha by blocking the N-terminal gate of the enzyme by cross-linking cross-linking its two protomer subunits; 3-(4-chlorophenyl)benzo-1,2-quinone inhibits DNA religation by isoform IIalpha by blocking the N-terminal gate of the enzyme by cross-linking cross-linking its two protomer subunits; 4'-chlorobiphenyl-2,5-diol inhibits DNA religation by isoform IIalpha by blocking the N-terminal gate of the enzyme by cross-linking cross-linking its two protomer subunits; 4-(4-chlorophenyl)benzo-1,2-quinone inhibits DNA religation by isoform IIalpha by blocking the N-terminal gate of the enzyme by cross-linking cross-linking its two protomer subunits
Organism: isoform IIalpha

Bender, R.P.; Ham, A.J.; Osheroff, N. Quinone-induced enhancement of DNA cleavage by human topoisomerase IIalpha: adduction of cysteine residues 392 and 405 (2007), Biochemistry, 46, 2856-2864.
Organisms: Homo sapiens
Protein: isoform IIalpha
Inhibitors (-): benzoquinone (inhibits DNA religation and blocks N-terminal gate of the protein by cross-linking its two protomer subunits. Adduction at C392 and C405 of protein is important for its action)
Variants: C170A (potential site of quinone adduction. Mutant does not show reduced sensitivity to benzoquinone); C392A (potential site of quinone adduction. Mutant shows 50% reduced sensitivity to benzoquinone and displays 2fold faster rates of DNA religation than wild-type. Mutation does not affect the ability of benzoquinone to block the N-terinal gate of the enzyme); C405A (potential site of quinone adduction. Mutant shows 50% reduced sensitivity to benzoquinone and displays 2fold faster rates of DNA religation than wild-type. Mutation does not affect the ability of benzoquinone to block the N-terinal gate of the enzyme); C455A (potential site of quinone adduction. Mutant does not show reduced sensitivity to benzoquinone)

Bandele, O.J.; Osheroff, N. Bioflavonoids as poisons of human topoisomerase II alpha and II beta (2007), Biochemistry, 46, 6097-6108.
Organisms: Homo sapiens
Activators (+): apigenin 0.05 mM, 5fold increase in DNA-cleavage activity for isoform II beta, 2fold increase for isoform II alpha; etoposide 0.05 mM, 10fold increase in DNA-cleavage activity for isoform II beta, 6fold increase for isoform II alpha; genistein 0.05 mM, 8fold increase in DNA-cleavage activity for isoform II beta, 5fold increase for isoform II alpha; luteolin 0.05 mM, 7fold increase in DNA-cleavage activity for isoform II beta, 3fold increase for isoform II alpha; effect of flavones, flavonols, and isoflavones on DNA cleavage activity requires a 5-OH and a 4’-OH group and is enhanced by the presence of additional hydroxyl groups on the pendant ring; myricetin 0.05 mM, 7fold increase in DNA-cleavage activity for isoform II beta, 4fold increase for isoform II alpha; quercetin 0.05 mM, 7fold increase in DNA-cleavage activity for isoform II beta, 4fold increase for isoform II alpha
Inhibitors (-): apigenin inhibition of enzyme-mediated religation of DNA; etoposide inhibition of enzyme-mediated religation of DNA; genistein inhibition of enzyme-mediated religation of DNA; luteolin inhibition of enzyme-mediated religation of DNA; myricetin inhibition of enzyme-mediated religation of DNA; quercetin inhibition of enzyme-mediated religation of DNA
Source tissue: CEM cell leukemia cell
Organism: isoforms II alpha and II beta